OptFlux repository model iOD907: Valine, leucine and isoleucine biosynthesis
Organism: Kluyveromyces lactis NRRL Y-1140
10 reactions and 6 genes.

reaction | equation | compartment | EC | gene rule | PMID
R04426 C4 ((2R,3S)-3-Isopropylmalate+NAD+<=>(2S)-2-Isopropyl-3-oxosuccinate+NADH+H+) | C04411 (2R,3S)-3-Isopropylmalate + C00003 NAD+ ⇌ C00004 NADH + C00080 H+ + C04236 (2S)-2-Isopropyl-3-oxosuccinate | mitochondrial | 1.1.1.85 | LEU2_KLLA0D04906g | -
R05068 C4 ((R)-2,3-Dihydroxy-3-methylpentanoate+NADP+<=>(R)-3-Hydroxy-3-methyl-2-oxopentanoate+NADPH+H+) | C00006 NADP+ + C06007 (R)-2,3-Dihydroxy-3-methylpentanoate ⇌ C14463 (R)-3-Hydroxy-3-methyl-2-oxopentanoate + C00005 NADPH + C00080 H+ | mitochondrial | 1.1.1.86 | ILV5_KLULA_KLLA0A02673g | -
R04440 C4 ((R)-2,3-Dihydroxy-3-methylbutanoate+NADP+<=>3-Hydroxy-3-methyl-2-oxobutanoicacid+NADPH+H+) | C04272 (R)-2,3-Dihydroxy-3-methylbutanoate + C00006 NADP+ ⇌ C04181_3-Hydroxy-3-methyl-2-oxobutanoic acid_C5H8O4 + C00005 NADPH + C00080 H+ | mitochondrial | 1.1.1.86 | ILV5_KLULA_KLLA0A02673g | -
R05071 C4 ((S)-2-Acetolactate<=>3-Hydroxy-3-methyl-2-oxobutanoicacid) | C06010 (S)-2-Acetolactate ⇌ C04181_3-Hydroxy-3-methyl-2-oxobutanoic acid_C5H8O4 | mitochondrial | 1.1.1.86 | ILV5_KLULA_KLLA0A02673g | -
R05069 C4 ((S)-2-Aceto-2-hydroxybutanoate<=>(R)-3-Hydroxy-3-methyl-2-oxopentanoate) | C06006 (S)-2-Aceto-2-hydroxybutanoate ⇌ C14463 (R)-3-Hydroxy-3-methyl-2-oxopentanoate | mitochondrial | 1.1.1.86 | ILV5_KLULA_KLLA0A02673g | -
R04441 C4 ((R)-2,3-Dihydroxy-3-methylbutanoate=>3-Methyl-2-oxobutanoicacid+H2O) | C04272 (R)-2,3-Dihydroxy-3-methylbutanoate → C00141_3-Methyl-2-oxobutanoic acid_C5H8O3 + C00001 H2O | mitochondrial | 4.2.1.9 | ILV3_KLULA_KLLA0F22022g | -
R04001 C4 ((2R,3S)-3-Isopropylmalate<=>2-Isopropylmaleate+H2O) | C04411 (2R,3S)-3-Isopropylmalate ⇌ C00001 H2O + C02631 2-Isopropylmaleate | mitochondrial | 4.2.1.33 | LEU1_KLULA_KLLA0A04961g | -
R03968 C4 (alpha-Isopropylmalate<=>2-Isopropylmaleate+H2O) | C02504 alpha-Isopropylmalate ⇌ C00001 H2O + C02631 2-Isopropylmaleate | mitochondrial | 4.2.1.33 | LEU1_KLULA_KLLA0A04961g | -
R05070 C4 ((R)-2,3-Dihydroxy-3-methylpentanoate=>(S)-3-Methyl-2-oxopentanoicacid+H2O) | C06007 (R)-2,3-Dihydroxy-3-methylpentanoate → C00001 H2O + C00671_(S)-3-Methyl-2-oxopentanoic acid_C6H10O3 | mitochondrial | 4.2.1.9 | ILV3_KLULA_KLLA0F22022g | -
R08648 C4 (Pyruvate+2-Oxobutanoate=>(S)-2-Aceto-2-hydroxybutanoate+CO2) | C00022 Pyruvate + C00109 2-Oxobutanoate → C06006 (S)-2-Aceto-2-hydroxybutanoate + C00011 CO2 | mitochondrial | 2.2.1.6 | ILV6_KLULA_KLLA0F12364g and ILV2_KLULA_KLLA0B12584g | -

Genes: LEU2_KLLA0D04906g, ILV3_KLULA_KLLA0F22022g, ILV6_KLULA_KLLA0F12364g, ILV2_KLULA_KLLA0B12584g, ILV5_KLULA_KLLA0A02673g, LEU1_KLULA_KLLA0A04961g